Pathway figure: Review: can diet influence the selective advantage of mitochondrial DNA haplotypes?
Paper: Review: can diet influence the selective advantage of mitochondrial DNA haplotypes?. J. William O. Ballard, et al. Biosci Rep. 2015 Dec;35(6):e00277. PMC4708006, F4

Caption: Proteins: The first step in protein metabolism is to break it into its constituent amino acids. The second step is to break down amino acids into their constituent parts. One important amino acid is glutamine. Mitochondrial utilization of glutamine begins with a two-step conversion of glutamine to 2-oxogluterate, typically by glutaminase and glutamate dehydrogenase. 2-Oxogluterate can be either oxidized to succinate (standard TCA cycle) or reductively carboxylated (reverse TCA cycle) to isocitrate and then to citrate. Glutamine-derived malate can then be transported to the cytoplasm through the process of glutaminolysis to generate pyruvate and lactate. This reverse TCA cycle generates glutamine-derived citrate that can then be transported to the cytoplasm to generate acetyl CoA for anabolic processes such as fatty acid synthesis. Carbohydrates: Carbohydrates are made out of simple sugars such as glucose. The first step of carbohydrate metabolism is glycolysis. It is the metabolic process that converts glucose into two molecules of pyruvate. The second step of carbohydrate metabolism occurs in the mitochondria. Here pyruvate is oxidized to acetyl-CoA and CO2 by the pyruvate dehydrogenase complex in the mitochondria of eukaryotic cells and in the cytosol of prokaryotes. In a third step, when oxygen is present, the mitochondria will undergo aerobic respiration, which leads to the TCA cycle. Fat: Once the fatty acids have been transported to the mitochondrial matrix via the carnative pathway β-oxidation of fatty acyl-CoA occurs in a four step process. Assuming an even numbered carbon chain fully saturated fatty acid each cycle of β-oxidation produces one FADH2, one NADH and one acetyl-CoA (which produces one FADH2 and three NADH through the TCA cycle). This gives a total of two FADH2 and four NADHs inputs per cycle of β-oxidation or a FADH2/NADH ratio of approximately 0.5. But the very last pair of carbon atoms in a saturated fat already comprises acetate attached to CoA, so they can simply enter the TCA as acetyl-CoA (producing one FADH2 and three NADH).
